Organism: Homo sapiens
Source: scConnect, family

Members (2):
- MAGT1, TUSC3

Category: SLC58 MagT-like magnesium transporter family